# Trp_leader - Shewanellaceae

Organism: Shewanellaceae
Source: RegPrecise 3
Regulator type: RNA regulatory element
Genomes: Shewanella sp MR-4 (6 genes); Shewanella sp MR-7 (6 genes); Shewanella sp ANA-3 (6 genes); Shewanella oneidensis MR-1 (6 genes); Shewanella piezotolerans WP3 (6 genes); Shewanella denitrificans OS217 (6 genes); Shewanella frigidimarina NCIMB 400 (6 genes); Shewanella putrefaciens CN-32 (6 genes); Shewanella loihica PV-4 (6 genes); Shewanella baltica OS155 (6 genes); Shewanella amazonensis SB2B (6 genes); Shewanella sp W3-18-1 (6 genes); Shewanella woodyi ATCC 51908 (6 genes); Shewanella pealeana ATCC 700345 (6 genes); Shewanella sediminis HAW-EB3 (6 genes); Shewanella halifaxensis HAW-EB4 (6 genes)

Regulated gene orthologs, most conserved first:
- trpE (Anthranilate synthase, aminase component (EC 4.1.3.27) # TrpAa): 16 of 16 genomes (Shewmr4_1462, Shewmr7_1528, Shewana3_1520, SO_3019, swp_1923, Sden_2450, Sfri_1429, Sputcn32_2403, Shew_2251, Sbal_2701, Sama_2129, Sputw3181_1605, Swoo_2912, Spea_1590, Ssed_1686, Shal_1658)
- trpG (Anthranilate synthase, amidotransferase component (EC 4.1.3.27) # TrpAb): 16 of 16 genomes (Shewmr4_1461, Shewmr7_1527, Shewana3_1519, SO_3020, swp_1922, Sden_2451, Sfri_1428, Sputcn32_2404, Shew_2252, Sbal_2702, Sama_2130, Sputw3181_1604, Swoo_2913, Spea_1589, Ssed_1685, Shal_1657)
- trpD (Anthranilate phosphoribosyltransferase (EC 2.4.2.18)): 16 of 16 genomes (Shewmr4_1460, Shewmr7_1526, Shewana3_1518, SO_3021, swp_1921, Sden_2452, Sfri_1427, Sputcn32_2405, Shew_2253, Sbal_2703, Sama_2131, Sputw3181_1603, Swoo_2914, Spea_1588, Ssed_1684, Shal_1656)
- trpC (Indole-3-glycerol phosphate synthase (EC 4.1.1.48) / Phosphoribosylanthranilate isomerase (EC 5.3.1.24)): 16 of 16 genomes (Shewmr4_1459, Shewmr7_1525, Shewana3_1517, SO_3022, swp_1920, Sden_2453, Sfri_1426, Sputcn32_2406, Shew_2254, Sbal_2704, Sama_2132, Sputw3181_1602, Swoo_2915, Spea_1587, Ssed_1683, Shal_1655)
- trpB (Tryptophan synthase beta chain (EC 4.2.1.20)): 16 of 16 genomes (Shewmr4_1458, Shewmr7_1524, Shewana3_1516, SO_3023, swp_1919, Sden_2454, Sfri_1425, Sputcn32_2407, Shew_2255, Sbal_2705, Sama_2133, Sputw3181_1601, Swoo_2916, Spea_1586, Ssed_1682, Shal_1654)
- trpA (Tryptophan synthase alpha chain (EC 4.2.1.20)): 16 of 16 genomes (Shewmr4_1457, Shewmr7_1523, Shewana3_1515, SO_3024, swp_1918, Sden_2455, Sfri_1424, Sputcn32_2408, Shew_2256, Sbal_2706, Sama_2134, Sputw3181_1600, Swoo_2917, Spea_1585, Ssed_1681, Shal_1653)

Biological process: Tryptophan biosynthesis
Regulator family: RF00513
